UMP biosynthesis via de novo pathway in Psychrobacter cryohalolentis (strain ATCC BAA-1226 / DSM 17306 / VKM B-2378 / K5)

Class: Pyrimidine metabolism

Sub-pathway: (S)-dihydroorotate from bicarbonate
Step 2 of 3: Aspartate carbamoyltransferase catalytic subunit, gene pyrB (Pcryo_0531), UniProt Q1QDD9, EC 2.1.3.2
  carbamoyl phosphate + L-aspartate = N-carbamoyl-L-aspartate + phosphate + H(+) [RHEA:20013]
  Function: Catalyzes the condensation of carbamoyl phosphate and aspartate to form carbamoyl aspartate and inorganic phosphate, the committed step in the de novo pyrimidine nucleotide biosynthesis pathway.
  Evidence for the pathway: by sequence model

Sub-pathway: orotate from (S)-dihydroorotate (quinone route)
Step 1 of 1: Dihydroorotate dehydrogenase (quinone), gene pyrD (Pcryo_1101), UniProt Q1QBS1, EC 1.3.5.2
  (S)-dihydroorotate + a quinone = orotate + a quinol [RHEA:30187]
  Cofactors: FMN
  Location: Cell membrane; Peripheral membrane protein
  Evidence for the pathway: by sequence model

Sub-pathway: UMP from orotate
Step 2 of 2: Orotidine 5'-phosphate decarboxylase, gene pyrF (Pcryo_1670), UniProt Q1QA56, EC 4.1.1.23
  orotidine 5'-phosphate + H(+) = UMP + CO2 [RHEA:11596]
  Evidence for the pathway: by sequence model
